Relations of Homo sapiens EBNA1BP2 in PhosphoSitePlus, through Pathway Commons

EBNA1BP2 has its phosphorylation controlled by CHEK1 [PMID 21851590].